Caption: Model for the role of Nle in hematopoietic cells. In HSCs/MPPs, Nle is absolutely required for proper 60S subunit biogenesis. In the absence of Nle, the pathway is impaired and the pre-60S subunit accumulates within the nucleus. In more committed progenitors and differentiated cells, an Nle-independent pathway is active and allows the production of the 60S subunit in absence of Nle.
Paper: Notchless-dependent ribosome synthesis is required for the maintenance of adult hematopoietic stem cells. Marie Le Bouteiller, et al. J Exp Med. 2013 Oct 21;210(11):2351-2369. PMC3804936, F10
Pathway figure: Model for the role of Nle in hematopoietic cells
